# phosphatidylethanolamine-binding protein
KEGG ortholog K06910
Symbol: PEBP, TFS1

[Functional classification]
KEGG Orthology (KO) > Brite Hierarchies > Protein families: metabolism > Peptidases and inhibitors
Peptidases and inhibitors > Peptidase inhibitors > Family I51: IC family

[Genes in model organisms]
Homo sapiens (human): PEBP1
Mus musculus (house mouse): Pebp1, Pbp2
Drosophila melanogaster (fruit fly): CG10298, CG17919, CG6180, CG7054
Caenorhabditis elegans (nematode): F40A3.3
Saccharomyces cerevisiae (budding yeast): TFS1, YLR179C
Arabidopsis thaliana (thale cress): ATC, BFT
Rattus norvegicus (rat): Pbp2, Pebp1
Danio rerio (zebrafish): pebp1

[Cross-references]
COG: COG1881
GO: 0004867

[References]
Tripp ML et al. Cloning and characterization of NSP1, a locus encoding a component of a CDC25-dependent, nutrient-responsive pathway in Saccharomyces cerevisiae. Mol Microbiol 3:1319-27 (1989) PMID:2693892
Hori N et al. A human cDNA sequence homologue of bovine phosphatidylethanolamine-binding protein. Gene 140:293-4 (1994) PMID:8144042
